CBR4
Organism: Homo sapiens
Identifier: Q8N4T8
Protein name: 3-oxoacyl-[acyl-carrier-protein] reductase

Regulation collected from pathway and interaction resources:
AR (Androgen receptor) regulates transcription of CBR4 [HTRIdb; PMID 20610535]

Intercellular roles and location: intracellular